MNXR150939: mycinamicin-IV,NADPH:oxygen oxidoreductase (12,13-epoxidizing)

Reaction: mycinamicin IV (MNXM5220) + O2 (MNXM735438) + NADPH (MNXM738702) = NADP(+) (MNXM5) + Mycinamicin I (MNXM738934) + H2O (WATER)
Mass and charge balanced.
EC numbers: 1.14.13.-

The same reaction in each source database:
- KEGG R10879 (mycinamicin-IV,NADPH:oxygen oxidoreductase (12,13-epoxidizing)): Mycinamicin IV + NADPH + Oxygen + H+ <=> Mycinamicin I + NADP+ + H2O
